ELOVL4 mutation
KEGG variant 6785v1, Homo sapiens
Type: Loss of function
Gene: ELOVL4  very long chain fatty acid elongase 4

Variations
mutations; OmimVar: 605512

Networks
Cornified envelope formation (nt06545)

Diseases
Spinocerebellar ataxia (SCA) (H00063)
Stargardt disease (H00819)
Ichthyosis, spastic quadriplegia, and impaired intellectual development (H02935)

References
Aldahmesh MA et al. Recessive mutations in ELOVL4 cause ichthyosis, intellectual disability, and spastic quadriplegia. Am J Hum Genet 89:745-50 (2011) doi:10.1016/j.ajhg.2011.10.011
Bernstein PS et al. Diverse macular dystrophy phenotype caused by a novel complex mutation in the ELOVL4 gene. Invest Ophthalmol Vis Sci 42:3331-6 (2001)
Cadieux-Dion M et al. Expanding the clinical phenotype associated with ELOVL4 mutation: study of a large French-Canadian family with autosomal dominant spinocerebellar ataxia and erythrokeratodermia. JAMA Neurol 71:470-5 (2014) doi:10.1001/jamaneurol.2013.6337
